# Mevalonate kinase (ERG12, YMR208W, UniProt P07277); also called MK, MvK, Ergosterol biosynthesis protein 12, Regulation of autonomous replication protein 1

Organism: Saccharomyces cerevisiae S288C
EC: 2.7.1.36
Location: Cytoplasm
General function: Involved in ATP binding
Specific function: RAR (regulation of autonomous replication) is a protein whose activity increases the mitotic stability of plasmids

## Reactions
(R)-Mevalonic acid + Adenosine triphosphate => Mevalonic acid-5P + ADP
Adenosine triphosphate + (R)-Mevalonic acid => Mevalonic acid-5P + hydron + ADP
(R)-Mevalonic acid + Cytidine triphosphate => Mevalonic acid-5P + CDP + hydron
GTP + (R)-Mevalonic acid => Mevalonic acid-5P + hydron + Guanosine diphosphate
Uridine triphosphate + (R)-Mevalonic acid => Mevalonic acid-5P + Uridine 5'-diphosphate + hydron

## Pathways
Cholesterol biosynthesis and metabolism CE(10:0) (PW002545); Cholesterol biosynthesis and metabolism CE(12:0) (PW002548); Cholesterol biosynthesis and metabolism CE(14:0) (PW002544); Cholesterol biosynthesis and metabolism CE(16:0) (PW002550); Cholesterol biosynthesis and metabolism CE(18:0) (PW002551); Terpenoid backbone biosynthesis (ec00900)

## Metabolites
CDP; Adenosine triphosphate; Mevalonic acid-5P; Guanosine diphosphate; Cytidine triphosphate; Uridine 5'-diphosphate; 22b-Hydroxycholesterol; Uridine triphosphate; GTP; (R)-Mevalonic acid; hydron; ADP; (R)-Mevalonate

## Gene Ontology
Component: cytoplasm; cell part; intracellular part
Function: nucleoside binding; purine nucleoside binding; adenyl nucleotide binding; adenyl ribonucleotide binding; ATP binding; kinase activity; phosphotransferase activity, alcohol group as acceptor; catalytic activity; transferase activity; transferase activity, transferring phosphorus-containing groups; binding; mevalonate kinase activity
Process: phosphorus metabolic process; phosphate metabolic process; metabolic process; phosphorylation; lipid metabolic process; cellular metabolic process; cellular lipid metabolic process; isoprenoid metabolic process; primary metabolic process; isoprenoid biosynthetic process

## References
PMID 3323847, PMID 1645230, PMID 9169872, PMID 14562106